STRN: pathway-derived functional interactions
Reactome functional interaction network. Organism: Homo sapiens.

- STRN acts on [activation] AKT1.
- STRN is acted on by [activation, same complex, shared input] GNAI1, GNAI2, GNAI3, GNAT3, GNB1, GNG2.
- STRN is acted on by [activation] IL1RAP, IL1RL1, IL33, IRAK1, IRAK4, MYD88, TRAF6.
- STRN is functionally linked, without direction, to [same complex, shared input] ESR1, PIK3CA, PIK3R1, PTK2, SRC.